Regulated operon: ywtD
Species: Bacillus subtilis 168
Database: DBTBS 4.1

Genes
Genes Synonyms Direction Genome position Function COG ID
ywtD
- 3695284..3696525

 

Operon evidence: Genome analysis
Reference: Serizawa M, et al. (2004), Presecan E, et al. (1997), Genbank Z92954

Promoters

No Data

Terminator

Terminator sequence Absolute position Position from stop codon Free energy [kcal/mol] Downstream of
AAAAAGACTCCAATCTCTGGAGTCTTTTCTTTATGCATA
     >>>>>>>     <<<<<<<
3696230..3696248
-964..-946
-12.4
ywtD
